Complex: BIK:BCL-w complex
Organism: Homo sapiens
Complex Portal accession: CPX-309
Also called: BIK-BCL2L2 complex

Binding of BCL2L2 inhibits the pro-apoptotic activity of BIK.

Properties: An intact BH3 motif is required for the pro-apoptotic activity of BIK. The BH1 and BH2 motifs of BCL2L2 form a hydrophobic groove which acts as a docking site for the BH3 domain of BIK.

Gene Ontology: Bcl-2 family protein complex (GO:0097136); regulation of apoptotic process (GO:0042981)

Components:
BIK (Bcl-2-interacting killer, UniProt Q13323)
BCL2L2 (Bcl-2-like protein 2, UniProt Q92843)

Evidence: physical interaction evidence used in manual assertion (ECO:0000353); intact:EBI-708122